Pitpna (MGI:MGI:99887)
GO-CAM causal activity model. Organism: Mus musculus.

Annotated activities:
- Pitpna has lipid binding [sequence similarity: PMID 11980708]
- Pitpna has phospholipid binding [sequence orthology: PMID 11104777]
Other statements:
- Pitpna (located in membrane) [sequence similarity: PMID 11980708]